Pathway: ADP-L-glycero-beta-D-manno-heptose biosynthesis
Organism: Salmonella paratyphi B (strain ATCC BAA-1250 / SPB7)

Class: Nucleotide-sugar biosynthesis

Sub-pathway: ADP-L-glycero-beta-D-manno-heptose from D-glycero-beta-D-manno-heptose 7-phosphate
Step 1 of 4: Bifunctional protein HldE, gene hldE (SPAB_03995), UniProt A9N5X8, EC 2.7.1.167, 2.7.7.70
  D-glycero-beta-D-manno-heptose 7-phosphate + ATP = D-glycero-beta-D-manno-heptose 1,7-bisphosphate + ADP + H(+) [RHEA:27473]
  D-glycero-beta-D-manno-heptose 1-phosphate + ATP + H(+) = ADP-D-glycero-beta-D-manno-heptose + diphosphate [RHEA:27465]
  Evidence for the pathway: by sequence model
Step 3 of 4: Bifunctional protein HldE, gene hldE (SPAB_03995), UniProt A9N5X8, EC 2.7.1.167, 2.7.7.70
  D-glycero-beta-D-manno-heptose 7-phosphate + ATP = D-glycero-beta-D-manno-heptose 1,7-bisphosphate + ADP + H(+) [RHEA:27473]
  D-glycero-beta-D-manno-heptose 1-phosphate + ATP + H(+) = ADP-D-glycero-beta-D-manno-heptose + diphosphate [RHEA:27465]
  Evidence for the pathway: by sequence model
Step 4 of 4: ADP-L-glycero-D-manno-heptose-6-epimerase, gene hldD (SPAB_04607), UniProt A9MVL2, EC 5.1.3.20
  ADP-D-glycero-beta-D-manno-heptose = ADP-L-glycero-beta-D-manno-heptose [RHEA:17577]
  Cofactors: NADP(+)
  Evidence for the pathway: by sequence model
